A drug

[Properties]
* Formula: C22H28NO3. CH3SO4
* Exact mass: 465.1821
* Mol weight: 465.56

[Efficacy]
* Muscarinic acetylcholine receptor antagonist

[Pathways of the targets]
* Neuroactive ligand-receptor interaction (hsa04080)
* Cholinergic synapse (hsa04725)

This drug is Bevonium methylsulfate (JAN).
KEGG drug D01532
Also called: Bevonium metilsulfate (INN); Bevonium methyl sulfate

[Classification]
* Anatomical Therapeutic Chemical (ATC) classification > A ALIMENTARY TRACT AND METABOLISM > A03 DRUGS FOR FUNCTIONAL GASTROINTESTINAL DISORDERS > A03A DRUGS FOR FUNCTIONAL GASTROINTESTINAL DISORDERS > A03AB Synthetic anticholinergics, quaternary ammonium compounds > A03AB13 Bevonium
* Target-based classification of drugs > G Protein-coupled receptors > Rhodopsin family > Acetylcholine (muscarinic) > CHRM

[Comment]
* Quaternary ammonium compound
* ATC code: A03AB13

[Cross-references]
* CAS: 5205-82-3
* PubChem: 7848595
* ChEBI: 31283
* LigandBox: D01532
* J-GLOBAL: J244.007E
